MNXR192751: [protein]-L-arginine,2-oxoglutarate:oxygen oxidoreductase (3R-hydroxylating)

Reaction: [Protein]-(3R)-3-hydroxy-L-arginine (MNXM1133740) + CO2 (MNXM13) + succinate (MNXM25) = 2-oxoglutarate (MNXM1368744) + Protein-L-arginine (MNXM146517) + O2 (MNXM735438)
Mass and charge balanced.
EC numbers: 1.14.11.73 ([protein]-arginine 3-hydroxylase)

The same reaction in each source database:
- KEGG R12645 ([protein]-L-arginine,2-oxoglutarate:oxygen oxidoreductase (3R-hydroxylating)): Protein-L-arginine + 2-Oxoglutarate + Oxygen <=> [Protein]-(3R)-3-hydroxy-L-arginine + Succinate + CO2
